Regulon: BioQ regulon
Organism: Rhodococcus erythropolis PR4
Source: RegPrecise 3
Regulator type: Transcription factor
Regulation mode: repressor
Size: 5 genes in 4 operons
Method: comparative genomics reconstruction; positions are relative to the first gene's start codon
Biological process: Biotin biosynthesis
Effector: Biotin
Regulator family: TetR
Regulator locus tag: RER_34890
Regulog: BioQ - Nocardiaceae

Regulated operons:
- bioA. Site: CTTGAACACCGTTCAAC at -37 (score 6.1). Genes: bioA (RER_35050): Adenosylmethionine-8-amino-7-oxononanoate aminotransferase (EC 2.6.1.62).
- bioQ. Sites: ATTGAACACCGTACAAG at -124 (score 5.5); GTTGAACGGTGTTCACG at -108 (score 5.8). Genes: bioQ (RER_34890): Biotin repressor, TetR family.
- bioB. Sites: CGTGAACACCGTTCAAC at -58 (score 5.9); CTTGTACGGTGTTCAAT at -42 (score 5.1). Genes: bioB (RER_34880): Biotin synthase (EC 2.8.1.6).
- bioF-bioD. Site: GTTGAACGGTGTTCAAG at -18 (score 6.1). Genes: bioF (RER_35040): 8-amino-7-oxononanoate synthase (EC 2.3.1.47); bioD (RER_35030): Dethiobiotin synthetase (EC 6.3.3.3).
